Possible Homo sapiens genes, matched automatically to the figure's text: MTOR, SHE, GRB2, IRS1, NF1, PTEN, TSC2, TSC1, RHEB, GSK3B, DEPTOR, ULK1

Caption: Activation of this pathway can occur by mutations in upstream growth factor receptors (GFR) or by stimulation by the appropriate GF. In addition mutations can occur in intrinsic members of the pathway (RAS PIK3CA, AKT or the tumor suppressors (NF1, PTEN, TSC1, TSC2). Sites where NF1, PTEN, TSC1, TSC2 are depicted in black rectangles as they normally serve to dampen the activity of this pathway. An activated growth factor receptor is indicated in blue. Ras and Rheb are indicated in dark blue ovals. IRS1, SOS, Shc and Grb2 are indicated in orange ovals. Kinases are indicated in green ovals. The p85 regulatory subunit of PI3K is indicated in a red oval. Phosphatases are indicated in black octagons. NF1, TSC1 and TSC2 are indicated in black squares. PIP2 and PIP3 are indicated in yellow ovals. mTOR interacting proteins which positively regulate mTOR activity are indicated in yellor ovals. mTOR interacting proteins which negatively regulate mTOR activity are indicated in black ovals. Transcription factors activated by either ERK or Akt phosphorylation are indicated in yellow diamonds. The Foxo transcription factor that is inactivated by Akt phosphorylation is indicated by a black diamond. β-catenin is indicated in an orange rectangle. mRNA initiation factors and proteins associated with the ribosome are indicated in purple ovals. mTORC1 phosphorylates the unc-51-like kinase 1 (ULK1) which results in the suppression of autophagy. ULK1 is indicated in a black oval. The mTORC1 inhibitor prevents phosphorylation of ULK1 and autophagy can occur. Sites where various small molecule inhibitors function are in black octagons. Representative inhibitors are listed in boxes in yellow next to the octagons. Red arrows indicate activating events in pathways. Black arrows indicating inactivating events in pathway. Activating phosphorylation events are depicted in red circles with Ps with a black outlined circle. Inactivating phosphorylation events are depicted in black circles with Ps with a red outlined circle.
Paper: Ras/Raf/MEK/ERK and PI3K/PTEN/Akt/mTOR Cascade Inhibitors: How Mutations Can Result in Therapy Resistance and How to Overcome Resistance. James A. McCubrey, et al. Oncotarget. 2012 Oct;3(10):1068-1111. PMC3717945, F3
Pathway figure: Ras/Raf/MEK/ERK and PI3K/PTEN/Akt/mTOR Cascade Inhibitors: How Mutations Can Result in Therapy Resistance and How to Overcome Resistance
